Curated chemical-gene interactions, Comparative Toxicogenomics Database
Organism: Felis catus

The compound affects the expression of protein:
- ATP5F1A, CPS1, OTC (PMID 16741687)

The compound results in increased expression of protein:
- HSPD1, SOD2 (PMID 16741687)

The compound results in decreased expression of protein:
- HSPA9 (PMID 16741687)

Compound: Lipopolysaccharides (MeSH D008070)
